Kinetic measurements of one enzymatic reaction
Streptococcus pyogenes: streptopain (EC 3.4.22.10), speB (P0C0J0). Source: Substrate specificity of the streptococcal cysteine protease (PMID 11553627).
  forward direction
  values for wildtype, pH 7.0: kcat/Km(2-Aminobenzoyl-AIKIG-3-nitrotyrosine) 3.2e+05 M^-1 s^-1

Reaction: 2-Aminobenzoyl-AIKIG-3-nitrotyrosine + H2O <-> 2-Aminobenzoyl-AIK + IG-3-nitrotyrosine (SABIO-RK)